# P2ry2 (purinergic receptor P2Y2)

Organism: Rattus norvegicus
Source: PhosphoSitePlus regulatory sites

Modified sites with a known effect (3):
- S242 phosphorylation: LPRAKRKsVRTIALV | domain 7tm_1 | function: receptor internalization, induced | note: Regulates ATP induced calcium response | PMID 31289122
- T343 phosphorylation: GLHRPNRtDTVRKDL | function: receptor internalization, induced | note: Regulates ATP induced calcium response | PMID 31289122
- S354 phosphorylation: RKDLSISsDDSRRTE | function: receptor internalization, induced | note: Regulates ATP induced calcium response | PMID 31289122

Protein type: GPCR, family 1; Membrane protein, integral; Membrane protein, multi-pass; Receptor, GPCR; Receptor, misc.
UniProt: P41232
